MNXR107145: R01725

Reaction: 2-methyleneglutarate = nicotinate
Not balanced or not checked.

The same reaction in each source database:
- ModelSEED rxn01266 (R01725): Niacin = 2-Methyleneglutarate
